MNXR165788: phosphatidate cytidylyltransferase

Reaction: CTP + a 1,2-diacyl-sn-glycero-3-phosphate + H(+) = diphosphate + a CDP-1,2-diacyl-sn-glycerol
Mass and charge balanced.
Compounds:
- CTP (MNXM1103718; chebi:37563), C9H12N3O14P3, charge -4, SMILES NC1=NC(=O)N([C@@H]2O[C@H](COP(=O)([O-])OP(=O)([O-])OP(=O)([O-])[O-])[C@@H](O)[C@H]2O)C=C1
- a 1,2-diacyl-sn-glycero-3-phosphate (MNXM1364417; chebi:58608), C5H5O8P*2, charge -2, SMILES [*]C(=O)OC[C@H](COP(=O)([O-])[O-])OC([*])=O
- H(+) (MNXM1; mnx:PROTON), H, charge 1, SMILES [H+]
- diphosphate (MNXM11; chebi:33019), HO7P2, charge -3, SMILES [H]OP(=O)([O-])OP(=O)([O-])[O-]
- a CDP-1,2-diacyl-sn-glycerol (MNXM1363934; chebi:58332), C14H17N3O15P2*2, charge -2, SMILES [*]C(=O)OC[C@H](COP(=O)([O-])OP(=O)([O-])OC[C@H]1O[C@@H](N2C=CC(N)=NC2=O)[C@H](O)[C@@H]1O)OC([*])=O
EC numbers: 2.7.7.41 (phosphatidate cytidylyltransferase)

The same reaction in each source database:
- Rhea 16229: a 1,2-diacyl-sn-glycero-3-phosphate + CTP + H(+) = a CDP-1,2-diacyl-sn-glycerol + diphosphate
